N'-nitrosonornicotine
Homo sapiens, Comparative Toxicogenomics Database, MeSH C008655

N'-nitrosonornicotine results in increased expression of mRNA:
- BCL2, GATA3, NFKB1, PCNA, STAT1 (PMID 16582591)

N'-nitrosonornicotine binds to protein:
- CHRNA5, CHRNB4 (PMID 18385738)
- CHRNA3 (PMID 16835749)

N'-nitrosonornicotine results in increased activity of protein:
- GATA3 (PMID 16835749)
- STAT1 (PMID 16582591)

Interactions in context:
- Mecamylamine inhibits the reaction [N'-nitrosonornicotine results in increased expression of BCL2 mRNA] (PMID 16835749)
- CYP1A1 protein affects the metabolism of and results in increased activity of N'-nitrosonornicotine (PMID 11774366)
- CYP2A13 protein results in increased hydroxylation of N'-nitrosonornicotine (PMID 17922361)
- CYP2A13 protein results in increased metabolism of N'-nitrosonornicotine (PMID 27567546)
- [CYP2A13 protein results in increased metabolism of N'-nitrosonornicotine] which results in increased abundance of 4-hydroxy-1-(3-pyridyl)-1-butanone (PMID 27567546)
- [CYP2A13 protein results in increased metabolism of N'-nitrosonornicotine] which results in increased abundance of 4-hydroxy-4-(3-pyridyl)butanoic acid (PMID 27567546)
- [CYP2A13 protein results in increased metabolism of N'-nitrosonornicotine] which results in increased abundance of 4-oxo-4-(3-pyridinebutanal) (PMID 27567546)
- Nicotine inhibits the reaction [[CYP2A13 protein results in increased metabolism of N'-nitrosonornicotine] which results in increased abundance of 4-hydroxy-1-(3-pyridyl)-1-butanone] (PMID 27567546)
- N'-nitrosoanabasine inhibits the reaction [[CYP2A13 protein results in increased metabolism of N'-nitrosonornicotine] which results in increased abundance of 4-hydroxy-1-(3-pyridyl)-1-butanone] (PMID 27567546)
- N'-nitrosoanatabine inhibits the reaction [[CYP2A13 protein results in increased metabolism of N'-nitrosonornicotine] which results in increased abundance of 4-hydroxy-1-(3-pyridyl)-1-butanone] (PMID 27567546)
- CYP2A6 protein affects the metabolism of and results in increased activity of N'-nitrosonornicotine (PMID 11774366)
- CYP2A6 protein results in increased hydroxylation of N'-nitrosonornicotine (PMID 9029045)
- CYP2A6 protein results in increased metabolism of N'-nitrosonornicotine (PMID 12214673, 19018727, 27567546)
- [CYP2B6 protein co-treated with cupric chloride co-treated with NADP] results in increased metabolism of N'-nitrosonornicotine (PMID 32672941)
- Bungarotoxins inhibits the reaction [N'-nitrosonornicotine results in increased activity of GATA3 protein] (PMID 16835749)
- Bungarotoxins inhibits the reaction [N'-nitrosonornicotine results in increased expression of GATA3 mRNA] (PMID 16835749)
- Mecamylamine inhibits the reaction [N'-nitrosonornicotine results in increased activity of GATA3 protein] (PMID 16835749)
- Mecamylamine inhibits the reaction [N'-nitrosonornicotine results in increased expression of GATA3 mRNA] (PMID 16835749)
- Bungarotoxins inhibits the reaction [N'-nitrosonornicotine results in increased expression of NFKB1 mRNA] (PMID 16835749)
- Mecamylamine inhibits the reaction [N'-nitrosonornicotine results in increased expression of NFKB1 mRNA] (PMID 16835749)
- Mecamylamine inhibits the reaction [N'-nitrosonornicotine results in increased expression of PCNA mRNA] (PMID 16835749)
- Bungarotoxins inhibits the reaction [N'-nitrosonornicotine results in increased activity of STAT1 protein] (PMID 16582591)
- Mecamylamine inhibits the reaction [N'-nitrosonornicotine results in increased activity of STAT1 protein] (PMID 16582591)
- Mecamylamine inhibits the reaction [N'-nitrosonornicotine results in increased expression of STAT1 mRNA] (PMID 16835749)
- UGT1A4 protein results in increased glucuronidation of N'-nitrosonornicotine (PMID 18238858)
- UGT2B10 protein results in increased glucuronidation of N'-nitrosonornicotine (PMID 18238858)

Effects on cell and tissue processes:
- N'-nitrosonornicotine results in increased cellular metabolic process, in Urinary Bladder, Cell Line, Tumor (PMID 31678612)
- N'-nitrosonornicotine metabolite results in increased DNA modification, in Hepatocytes, Cells, Cultured (PMID 26808005)
- [N'-nitrosonornicotine metabolite co-treated with cupric chloride co-treated with NADP] results in increased positive regulation of reactive oxygen species biosynthetic process, in Lung, Microsomes (PMID 32672941)
- [[N'-nitrosonornicotine metabolite co-treated with cupric chloride co-treated with NADP] results in increased positive regulation of reactive oxygen species biosynthetic process] which results in increased abundance of Hydrogen Peroxide, in Lung, Microsomes (PMID 32672941)
- [[N'-nitrosonornicotine metabolite co-treated with cupric chloride co-treated with NADP] results in increased positive regulation of reactive oxygen species biosynthetic process] which results in increased abundance of Hydroxyl Radical, in Lung, Microsomes (PMID 32672941)
- [[N'-nitrosonornicotine metabolite co-treated with cupric chloride co-treated with NADP] results in increased positive regulation of reactive oxygen species biosynthetic process] which results in increased abundance of Singlet Oxygen, in Lung, Microsomes (PMID 32672941)
